Source: MetaCyc pathway diagram

Processes:
1. O2 + trimethylamine + NADPH => H2O + trimethylamine N-oxide + NADP+
   catalysed by: FMO 3; Tmm
2. trimethylamine N-oxide + H+ => dimethylamine + formaldehyde
   catalysed by: Tdm; trimethylamine-oxide aldolase
3. H+ + O2 + dimethylamine + NADPH => formaldehyde + H2O + methylamine + NADP+
   catalysed by: dimethylamine monooxygenase (dimethylamine monooxygenase ferredoxin subunit, dimethylamine monooxygenase α subunit, dimethylamine monooxygenase γ subunit); dimethylamine monooxygenase complex (DmmC, DmmA, DmmB)

The pathway described above is: trimethylamine degradation

Identifier: PWY-6968
